cuticular wax biosynthesis

Organism: Arabidopsis thaliana
Source: AraCyc PMN 17

Identifier: PWY-282
Pathway class: Epidermal Structures; Fatty Acid and Lipid Biosynthesis
Linked pathways: a very long chain fatty acyl-CoA -> very long chain fatty acid biosynthesis I
References: PMID 10330468, 16980563, 18621978, 17905869

Summary:
Supporting evidence for this pathway in Arabidopsis thaliana col: This pathway is on the list of Ubiquitous Plant Pathways (UPP) that was generated for the COMET project, which includes pathways that are thought to be present in all or most land plants. All UPP pathways are automatically imported into databases regardless of Pathologic predictions. Summary from MetaCyc: Above-ground epidermal surfaces of vascular plants are covered by a lipophilic layer known as the cuticle. Plant cuticles are composed of cutin (cutin biosynthesis) and cuticular wax. The major components of cuticular wax are very long chain fatty acids (chain length is greater than 18 carbon) and very long chain fatty acid derived aldehydes, alkanes, secondary alcohols, ketones, primary alcohols, and wax esters. The composition of cuticular wax varies among species and even within species in different tissues and at different developmental stages.

Reaction steps:
1. a very long chain fatty acyl-CoA + NADPH + H+ => a very-long-chain aldehyde + coenzyme A + NADP+ (EC 1.2.1; RXN-1021)
   no enzyme is linked to this step in the database
2. a very-long-chain aldehyde => an alkane + carbon monoxide (EC 4.1.99.5; RXN-1025)
   enzyme: fatty aldehyde decarbonylase, encoded by CER1 (AT1G02205); evidence: PMID 8718622. Note: Biochemical studies have shown that the cer1 mutant was blocked in the conversion of C30 aldehydes to C29 alkanes. The cer1 mutant also lacks secondary alcohols and ketones. It suggests that the cer1 gene encodes the fatty aldehyde decarbonylase in wax biosynthesis [PMID 8718622].
3. an alkane => a secondary alcohol (RXN-1022)
   enzyme: enzyme, encoded by AT4G39510, AT1G47620, AT5G51900, AT2G23180, AT1G65340, AT5G52320, AT1G66030, AT2G21910, AT4G32170, AT4G39500, AT4G39490
   enzyme: midchain alkane hydroxylase, encoded by AT1G57750; located in endoplasmic reticulum membrane; evidence: PMID 17905869. Note: Metabolite analysis of total wax content and wax composition using mutant plants indicated CYP96A15 is responsible for the conversion of alkane to secondary alcohol, and subsequently to ketone. No enzyme kinetic property information is available.
4. a secondary alcohol + an oxidized electron acceptor => a ketone + a reduced electron acceptor (EC 1.1.99; RXN-1023)
   no enzyme is linked to this step in the database
5. a very long chain fatty acyl-CoA + 2 NADPH + 2 H+ => a very long chain alcohol + 2 NADP+ + coenzyme A (EC 1.2.1; RXNQT-4192)
   enzyme: alcohol-forming fatty acyl-CoA reductase, encoded by CER4 (AT4G33790); located in endoplasmic reticulum membrane; evidence: PMID 16980563. Note: Metabolite analysis of total wax content and wax composition using mutant plants indicated CER4 is responsible for the conversion of very long chain fatty acids to primary alcohols. The CER4 cDNA was ectopically expressed in yeast. Novel very long chain primary alcohols C24:0-OH and C26:0-OH were detected in transgenic yeast cells. The conversion of acyl-CoA to alcohol catalyzed by CER4 is a single step reaction without releasing of a possible aldehyde intermediate. No change of aldehyde level was found in CER4 mutants. No novel aldehyde was produced in CER4 transgenic yeasts. There are seven putative fatty acyl-CoA reductases (FARs) genes in the Arabidopsis genome. CER4 is the most closely related FAR to the NADPH-dependent alcohol forming FAR characterized in jojoba.
6. a very long chain alcohol + a long-chain acyl-CoA => a wax ester + coenzyme A (EC 2.3.1.75; RXNQT-4193)
   enzyme: wax ester synthase, encoded by WSD1 (AT5G37300); located in endoplasmic reticulum membrane; evidence: PMID 18621978, 17376164. Note: Palmitoyl (16:0-acyl) is the dominant acyl moiety found in Arabidopsis cuticular wax esters. The chain lengths of esterified alcohols are between C20 and C32[PMID 17376164]. The WS cDNA was expressed in E. coli. In vitro assay with the recombinant protein indicated it is a bifunctional enzyme. The wax ester synthase (WS) activity was demonstrated with substrates palmitoyl-CoA and 1-octadecanol (a C18 alcohol). The diacylglycerol acyltransferase (DGAT) activity was demonstrated with substrates palmitoyl-CoA and 1,2-dipalmitoyl-glycerol. However, the recombinant enzyme has a ratio of 10.9 between its WS and DGAT activities. The WS cDNA was also ectopically expressed in yeast. Transgenic yeast cells produced wax esters when supplemented with palmitate with either octadecanol (C18), tetracosanol (C24) or octacosanol (C28).

Genes (24): CER1, CYP96A12, CYP96A8, CYP96A15, AT5G51900, CYP96A1, CYP96A3, CYP96A4, CYP96A14P, CYP96A5, CYP96A2, CYP96A11, CYP96A10, CER4, WSD1, CYP96A9, CYP96A13, CER3, AT1G02190, AT2G37700, AT2G43255, AT1G72110, FOP1, AT2G38995
